Organism: Pseudomonas aeruginosa PAO1
Location: Outer Membrane
General function: transport
Specific function: receptor activity, transporter activity

Protein: hypothetical protein (PA0781)